PRKX: innate immunity interactions
Curated in InnateDB. Organism: Homo sapiens.

PRKX interacts with EGR1 (physical association; PRKX dna). chromatin immunoprecipitation assay, prostate cancer cell line, PMID 19032775
PRKX interacts with MAP3K7 (physical association). anti tag coimmunoprecipitation, epithelial cell, embryonic kidney cell line, PMID 25028512
Phosphorylation of Map3k7 by PRKX (phosphorylation reaction; PRKX as enzyme, Map3k7 as enzyme target). protein kinase assay, PMID 25028512